Relations of Homo sapiens FLAD1 in Comparative Toxicogenomics Database, through Pathway Commons
Gene-to-gene relations here were derived automatically, often by joining two papers through a shared chemical. They need not mean that one gene acts on the other.

FLAD1 has its state changed by CXCL8 [PMID 25435355, 28238931]; HSPA1A [PMID 25435355, 31730894]; OGA.
FLAD1 is affected by 17beta-estradiol [PMID 31614463]; 2,2',4,4'-Tetrabromodiphenyl ether [PMID 31675489]; 2,4,6-tribromophenol [PMID 31675489]; 2,4-dibromophenyl 2,4,6-tribromophenyl ether [PMID 31675489]; 3,3',5,5'-tetrabromobisphenol A [PMID 31675489]; FR900359 [PMID 37730182]; Tanshinone I [PMID 15849732]; acrolein [PMID 32699268]; aflatoxin B1 [PMID 27153756]; all-trans-retinoic acid [PMID 23724009]; alpha-pinene [PMID 32699268]; atrazine [PMID 22378314]; benzo[a]pyrene [PMID 25435355]; bisphenol A [PMID 31675489]; cobalt dichloride [PMID 19376846]; cyclosporin A [PMID 20106945, 25562108]; decabromodiphenyl ether [PMID 31675489]; diethylstilbestrol [PMID 36621641]; enzyme inhibitor [PMID 23301498]; ivermectin [PMID 32959892]; ketoconazole [PMID 36621641]; methyl methanesulfonate [PMID 23649840]; ozone [PMID 32699268]; quercetin [PMID 21632981]; sunitinib [PMID 31533062].
FLAD1 is affected by temozolomide [PMID 31758290]; valproic acid [PMID 15901671, 23179753]; volatile organic compound [PMID 32699268].